Reaction: UTP + a phosphate monoester = diphosphate + a UDP-monosaccharide
Not balanced or not checked.
Compounds:
- UTP (MNXM1101474; chebi:46398), C9H11N2O15P3, charge -4, SMILES O=C1C=CN([C@@H]2O[C@H](COP(=O)([O-])OP(=O)([O-])OP(=O)([O-])[O-])[C@@H](O)[C@H]2O)C(=O)N1
- a phosphate monoester (MNXM726553; chebi:67140), H3O4P*, charge -2, SMILES [H][*]([H])([H])OP(=O)([O-])[O-]
- diphosphate (MNXM11; chebi:33019), HO7P2, charge -3, SMILES [H]OP(=O)([O-])OP(=O)([O-])[O-]
- a UDP-monosaccharide (MNXM5982; chebi:140359), C9H11N2O12P2*, charge -2, SMILES [*]OP(=O)([O-])OP(=O)([O-])OC[C@H]1O[C@@H](N2C=CC(=O)NC2=O)[C@H](O)[C@@H]1O

The same reaction in each source database:
- Rhea: a monosaccharide 1-phosphate + UTP + H(+) = a UDP-monosaccharide + diphosphate

Names: UTP-monosaccharide-1-phosphate uridylyltransferase
EC numbers: 2.7.7.64 (UTP-monosaccharide-1-phosphate uridylyltransferase)
Source identifiers: Rhea 13205
MetaNetX MNXR165585
